GDP-beta-L-fucose:beta-D-galactosyl-(1->4)-N-acetyl-beta-D-glucosaminyl-R alpha-(1,2)-L-fucosyltransferase (configuration-inverting)
KEGG reaction R11601

[Equation]
GDP-L-fucose + beta-D-Galactosyl-(1->4)-N-acetyl-beta-D-glucosaminyl-R <=> GDP + alpha-L-Fucosyl-(1->2)-beta-D-galactosyl-(1->4)-N-acetyl-beta-D-glucosaminyl-R

[Compounds]
  GDP (C00035, C10H15N5O11P2)
  GDP-L-fucose (C00325, C16H25N5O15P2)
  beta-D-Galactosyl-(1->4)-N-acetyl-beta-D-glucosaminyl-R (C00694, C14H24NO11R)
  alpha-L-Fucosyl-(1->2)-beta-D-galactosyl-(1->4)-N-acetyl-beta-D-glucosaminyl-R (C21494, C20H34NO15R)

[Substrate-product pairs]
  GDP / GDP-L-fucose (RC00005)
  beta-D-Galactosyl-(1->4)-N-acetyl-beta-D-glucosaminyl-R / alpha-L-Fucosyl-(1->2)-beta-D-galactosyl-(1->4)-N-acetyl-beta-D-glucosaminyl-R (RC00049)

[Enzymes]
  type 2 galactoside alpha-(1,2)-fucosyltransferase (EC 2.4.1.344)

[Cross-references]
  RHEA: 50671
